Type: protein
Organism: Homo sapiens

Targets:
[this protein] up-regulates SMAD3 by binding; target in SMAD3/SMAD4. PMID 14691252
[this protein] up-regulates the activity of SMAD3 by binding. PMID 14691252
[this protein] down-regulates the activity of STAT3 by binding. PMID 9388184
[this protein] is a component of SMAD3/[this protein] (complex). PMID 26194464
[this protein] down-regulates STAT3 by sumoylation. PMID 15138572

Regulator: PIAS3
Identifier: Q9Y6X2
Protein name: E3 SUMO-protein ligase PIAS3